Relations of Homo sapiens DLGAP1 in PhosphoSitePlus, through Pathway Commons

DLGAP1 has its phosphorylation controlled by CAMK2A [PMID 23143515]; CAMK2B [PMID 23143515].